pyridoxamine---pyruvate transaminase
EC 2.6.1.30
Class: Transferases > Transferring nitrogenous groups > Transaminases
Systematic name: pyridoxamine:pyruvate aminotransferase
Also called: pyridoxamine-pyruvic transaminase

## Reaction
  pyridoxamine + pyruvate = pyridoxal + L-alanine

## Reactions in KEGG
  Pyridoxamine + Pyruvate <=> Pyridoxal + L-Alanine (R01712)

## Substrates
  pyridoxamine; pyruvate

## Products
  pyridoxal; L-alanine

## Pathways
  Vitamin B6 metabolism (map00750)
  Microbial metabolism in diverse environments (map01120)

## Orthologs
  pyridoxamine---pyruvate transaminase (ppaT, K18608)

## History
  EC 2.6.1.30 created 1972

## References
  WADA H and SNELL EE. Enzymatic transamination of pyridoxamine. II. Crystalline pyridoxamine-pyruvate transaminase. J Biol Chem 237:133-7 (1962) PMID:14004227
